Relations of Homo sapiens ATP5MC1 in HumanCyc, through Pathway Commons
These relations were computed from reaction records, so a cited paper may support only one of the underlying steps.

ATP5MC1 catalyses a step that follows the step catalysed by AK1 [PMID 12110673]; AK2 [PMID 195572, 8843353, 9434148, 11485571, 11959398, 12110673 and 1 more]; AK3 [PMID 11485571, 11959398, 12110673, 15528193]; AK4 [PMID 12110673]; AK5 [PMID 10215863, 12110673]; AK7 [PMID 12110673]; AK8 [PMID 12110673]; DNM1 [PMID 12110673]; DNM1L [PMID 12110673]; DNM2 [PMID 12110673]; DNM3 [PMID 12110673]; GUK1 [PMID 8663313, 12110673]; LHPP [PMID 12110673]; LSG1 [PMID 12110673]; MTG1 [PMID 12110673]; NADK [PMID 11594753, 12110673]; NAXD [PMID 12110673, 21994945]; NME1 [PMID 9924799, 12110673]; NME2 [PMID 9924799, 12110673]; NME2P1 [PMID 12110673]; NME3 [PMID 12110673]; NME4 [PMID 9098850, 9099850, 11959398, 12110673, 15528193]; NME5 [PMID 12110673]; NME6 [PMID 12110673]; NME7 [PMID 12110673].
ATP5MC1 catalyses a step that follows the step catalysed by NOCT [PMID 12110673, 31147539]; NTPCR [PMID 12110673, 17291528]; PPA1 [PMID 12110673]; PPA2 [PMID 12110673]; PRUNE1 [PMID 12110673].
ATP5MC1 catalyses a step that precedes the step catalysed by ADCY1 [PMID 12110673]; ADCY10 [PMID 12110673]; ADCY2 [PMID 12110673]; ADCY3 [PMID 12110673]; ADCY4 [PMID 12110673]; ADCY5 [PMID 12110673]; ADCY6 [PMID 12110673]; ADCY7 [PMID 12110673]; ADCY8 [PMID 12110673]; ADCY9 [PMID 12110673]; CGAS [PMID 12110673, 30007416]; ENTPD1 [PMID 8529670, 8955160, 12110673]; ENTPD3 [PMID 12110673]; ENTPD8 [PMID 12110673]; NADK [PMID 11594753, 12110673]; NME1 [PMID 9924799, 12110673]; NME2 [PMID 9924799, 12110673]; NME2P1 [PMID 12110673]; NME3 [PMID 12110673]; NME4 [PMID 9098850, 9099850, 11959398, 12110673, 15528193]; NME5 [PMID 12110673]; NME6 [PMID 12110673]; NME7 [PMID 12110673]; OAS1 [PMID 3753689, 12110673]; OAS2 [PMID 3350819, 12110673].
ATP5MC1 catalyses a step that precedes the step catalysed by OAS3 [PMID 3350819, 9880533, 12110673].